Pcna (MGI:MGI:97503)
Organism: Mus musculus
Type: Gene Ontology causal activity model

Annotated activities:
- Pcna acts causally upstream of or within cellular response to xenobiotic stimulus [direct assay: PMID 24726645]
- Pcna acts causally upstream of or within negative regulation of transcription by RNA polymerase II [direct assay: PMID 19023449]
- Pcna acts causally upstream of or within base-excision repair, gap-filling [direct assay: PMID 15177179]
- Pcna has protein binding; input Cdk2 [physical interaction: PMID 12970760]
- Pcna has protein binding; input Gadd45a [physical interaction: PMID 12124778]
- Pcna has protein binding; input Dnmt1 [physical interaction: PMID 10888872]
- Pcna has transcription factor binding; input Prox1 [physical interaction: PMID 19023449]
Other statements:
- Pcna (located in centrosome) [sequence orthology: PMID 18331714]
- Pcna (located in intracellular anatomical structure (part of epidermis)) [direct assay: PMID 16489008]
- Pcna (located in nuclear lamina) [direct assay: PMID 10888872]
- Pcna (located in nucleus (part of epithelial cell)) [direct assay: PMID 14703996]
- Pcna (located in nucleus (part of lens)) [direct assay: PMID 19023449]
- Pcna (located in nucleus (part of liver)) [direct assay: PMID 19023449]
- Pcna (located in nucleus (part of olfactory epithelium)) [direct assay: PMID 23284756]
- Pcna (located in nucleus (part of spermatogonium; part of testis)) [direct assay: PMID 12638230]
- Pcna (located in nucleus (part of testis)) [direct assay: PMID 23976951]
- Pcna (located in nucleus (part of testis; part of primary spermatocyte)) [direct assay: PMID 12638230]
- Pcna (located in nucleus) [direct assay: PMID 20531390]
- Pcna (located in replication fork) [direct assay: PMID 11934988]
- Pcna (part of cyclin-dependent protein kinase holoenzyme complex) [physical interaction: PMID 12970760]